AMP 2'-phosphate (cpd00700) in ModelSEED biochemistry

formula C10H12N5O7P, charge -2, mass 346.0; SMILES Nc1ncnc2c1ncn2[C@@H]1O[C@H](CO)[C@@H](O)[C@H]1OP(=O)([O-])[O-]; InChIKey QDFHPFSBQFLLSW-KQYNXXCUSA-L

Synonyms: 2'-AMP; 2'-Adenylic acid; 2'-O-phosphonatoadenosine; 2'-adenylate(2-); 2'-adenylic acid; Adenosine 2'-phosphate; Adenosine-2'-monophosphate; adenosine 2'-monophosphate

KEGG C00946; MetaCyc CPD-3705; ChEBI 77740; BiGG amp2p

Formed in:
- H+ [outside] + AMP 2'-phosphate [outside] <=> H+ [inside] + AMP 2'-phosphate [inside] (rxn05721)
- H2O + 2',3'-Cyclic AMP => H+ + AMP 2'-phosphate (rxn13185, EC 3.1.4.37)
Consumed in:
- H2O + AMP 2'-phosphate <=> Phosphate + Adenosine (rxn46602)